Curated chemical-gene interactions, Comparative Toxicogenomics Database
Organism: Mus musculus

Interactions in context:
- IDH2 protein mutant form results in decreased abundance of the compound (PMID 27469509)
- Triazines inhibits the reaction [IDH2 protein mutant form results in decreased abundance of the compound] (PMID 27469509)

Effects on cell and tissue processes:
- [decabromodiphenyl ethane affects alanine metabolic process] which results in increased abundance of the compound, in Liver (PMID 35817173)
- [Endosulfan affects alanine metabolic process] which results in decreased abundance of the compound, in Serum (PMID 30502743)
- [endosulfan sulfate affects alanine metabolic process] which results in decreased abundance of the compound, in Serum (PMID 30502743)
- [Dietary Fats affects amino acid biosynthetic process] which results in decreased abundance of the compound, in Serum (PMID 33070067)
- [endosulfan sulfate affects amino acid biosynthetic process] which results in decreased abundance of the compound, in Serum (PMID 33070067)
- [penconazole affects amino acid biosynthetic process] which results in increased abundance of the compound, in Liver (PMID 31733957)
- [Doxorubicin affects amino acid metabolic process] which results in increased abundance of the compound, in Heart (PMID 36100043)
- [[Glucose co-treated with imeglimin] affects amino acid metabolic process] which results in increased abundance of the compound, in Islets of Langerhans (PMID 40638403)
- [Glyphosate affects amino acid metabolic process] which results in increased abundance of the compound analog, in Testis (PMID 37087751)
- [sodium p-perfluorous nonenoxybenzene sulfonate affects amino acid metabolic process] which results in increased abundance of the compound, in Serum (PMID 35377151)
- [Tetrachlorodibenzodioxin affects amino acid metabolic process] which results in increased abundance of the compound, in Serum (PMID 38013089)
- 2-ethoxy-3-(4-(2-(4-trifluoromethanesulfonyloxyphenyl)ethoxy)phenyl)propionic acid inhibits the reaction [the compound promotes the reaction [Sodium Glutamate results in increased gluconeogenesis]], in Blood (PMID 18048028)
- the compound promotes the reaction [Sodium Glutamate results in increased gluconeogenesis], in Blood (PMID 18048028)
- Rosiglitazone inhibits the reaction [the compound promotes the reaction [Sodium Glutamate results in increased gluconeogenesis]], in Blood (PMID 18048028)
- [aristolochic acid I affects regulation of primary metabolic process] which affects the abundance of the compound, in Testis (PMID 31009690)
- [bisphenol A affects regulation of primary metabolic process] which results in decreased abundance of the compound, in Serum (PMID 30208560)
- [sodium arsenite affects regulation of primary metabolic process] which results in decreased abundance of the compound, in Serum (PMID 30208560)

Compound: Alanine (MeSH D000409)
